Organism: Homo sapiens

Regulation collected from pathway and interaction resources:
1. IL18 (Interleukin-18) acts on [this complex] [CellChatDB, DLRP, HPMR, ICELLNET; PMID 14528293, 9325300, 9792649, 20959797, 24332029]
2. Signalling regulators without a cited paper, each acts on [this complex]: IL37 [CellChatDB]

Intercellular roles and location: cell surface, extracellular, plasma membrane, plasma membrane transmembrane, receptor, transmembrane

Target: IL18R1+IL18RAP
Identifier: complex of O95256_Q13478